# Premithramycin B
KEGG compound C12388

Properties
* Formula: C53H72O24
* Exact mass: 1092.4414
* Mol weight: 1093.12

Reactions
* 3A-Deolivosylpremithramycin B + dTDP-D-olivose <=> Premithramycin B + dTDP (R09352, EC 2.4.1.-)
* Premithramycin B + NADPH + H+ + Oxygen <=> Mithramycin DK + NADP+ + CO2 (R09353, EC 1.14.13.-)

Pathways
* Biosynthesis of type II polyketide products (map01057)
* Metabolic pathways (map01100)
* Biosynthesis of secondary metabolites (map01110)

Modules
* Mithramycin biosynthesis, 4-demethylpremithramycinone => mithramycin (M00782)

Classification
* Lipids > PK  Polyketides > PK13 Aromatic polyketides > PK1312 Other aromatic polyketides

Cross-references
* PubChem: 582778
* ChEBI: 32050
* PDB-CCD: PM0[PDBj]
* J-GLOBAL: J2.783.305E
